Organism: Homo sapiens

Regulation collected from pathway and interaction resources:
- Binding partners, no direction known: GRB2 [BioGRID, HINT; PMID 24003223, 21706016, 33961781]

Intercellular roles and location: intracellular

Target: GAREM2
Identifier: Q75VX8
Protein name: GRB2-associated and regulator of MAPK protein 2